SNORD33 (Homo sapiens): relations recorded in Comparative Toxicogenomics Database

SNORD33 is affected by valproic acid [PMID 29154799]; versicolorin A [PMID 32106047].